Organism: Homo sapiens
Source: CORUM
Cell line: serum
Purification: affinity chromatography technology; coimmunoprecipitation; molecular sieving
Reference: PMID 9497324

Subunits (2):
- IGFBP5 (insulin like growth factor binding protein 5): Insulin-like growth factor-binding protein 5
- IGF2 (insulin like growth factor 2): Insulin-like growth factor 2

Complex: IGF2-IGFBP5 complex
IGFBP-5 has a higher affinity for IGF-II than IGF-I.
Functions: insulin receptor signaling pathway
